SNM1 (SGD:S000002886)
Organism: Saccharomyces cerevisiae S288C
Type: Gene Ontology causal activity model

Annotated activities:
- SNM1 acts in plasmid partitioning [mutant phenotype: PMID 10523674]
- SNM1 acts in rRNA processing [genetic interaction: PMID 7958920]
- SNM1 acts in mRNA processing [mutant phenotype: PMID 22977255]
- SNM1 has rRNA primary transcript binding [direct assay: PMID 17881380]
- SNM1 has zinc ion binding [automatically integrated combinatorial: PMID 30358795]
Other statements:
- SNM1 (part of ribonuclease MRP complex) [physical interaction: PMID 11880623]